Organism: Homo sapiens

Receptors in cell-cell communication lists:
1. F2R (Proteinase-activated receptor 1): listed by CellChatDB v2; KLK signalling; secreted signaling; PMID 35102281
2. F2RL1 (Proteinase-activated receptor 2): listed by CellChatDB v2; KLK signalling; secreted signaling; PMID 35102281

Ligand: KLK14
Protein name: Kallikrein-14